One subsystem of iJN678, a genome-scale metabolic model of Synechocystis sp. PCC 6803: 8 reactions and 10 genes.

reaction | equation | compartment | EC | gene rule | PMID
D Fructose 1 phosphate D glyceraldehyde 3 phosphate lyase | D-Fructose 1-phosphate <-> Dihydroxyacetone phosphate + D-Glyceraldehyde | cytosol | 4.1.2.13 | cbbA | -
Hexokinase (D-fructose:ATP) | ATP + D-Fructose -> ADP + D-Fructose 6-phosphate + H+ | cytosol | 2.7.1.1, 2.7.1.4 | cscK | -
Mannose-6-phosphate isomerase | D-Mannose 6-phosphate <-> D-Fructose 6-phosphate | cytosol | 5.3.1.8 | rfbM | -
Mannose 1 phosphate guanylyltransferase | GTP + H+ + D-Mannose 1-phosphate -> GDP-D-mannose + Diphosphate | cytosol | 2.7.7.13 | sll1496 or sll1558 | -
GDP-D-mannose dehydratase | GDP-D-mannose -> GDP-4-dehydro-6-deoxy-D-mannose + H2O | cytosol | 4.2.1.47 | rfbD or yefA | -
GDP-L-fucose synthase | GDP-4-dehydro-6-deoxy-D-mannose + H+ + NADPH -> GDP-L-fucose + NADP+ | cytosol | 1.1.1.271 | sll1213 | -
Mannose-1-phosphate guanylyltransferase (GDP) | GDP + H+ + D-Mannose 1-phosphate -> GDP-D-mannose + Phosphate | cytosol | 2.7.7.22 | rfbM or rfbM or manA | -
Phosphomannomutase | D-Mannose 1-phosphate <-> D-Mannose 6-phosphate | cytosol | 5.4.2.8 | sll1496 or slr1334 | -

Genes: sll1213, cbbA, rfbD, yefA, cscK, sll1496, sll1558, rfbM, manA, slr1334

Subsystem: Fructose and mannose metabolism